Organism: Homo sapiens
Assembly: Heterotetramer

Components:
MAD2L1 (Mitotic spindle assembly checkpoint protein MAD2A, UniProt Q13257), 2 copies
MAD1L1 (Mitotic spindle assembly checkpoint protein MAD1, UniProt Q9Y6D9), 2 copies

PDB structures: 1go4
Evidence: physical interaction evidence used in manual assertion (ECO:0000353); intact:EBI-15889556

Complex: Mitotic spindle assembly checkpoint MAD1-MAD2 complex
Complex Portal accession: CPX-85
Also called: MAD1-MAD2 complex

Acts at the spindle checkpoint, in a surveillance mechanism that mediates a delay in the onset of anaphase, until all chromosomes are properly attached to the mitotic or meiotic spindle. Inhibits Cdc20, the mitotic co-activator of the anaphase-promoting complex/cyclosome (APC/C), an E3 ubiquitin ligase. Mad2 adopts two distinct conformations; when unbound, it adopts an open conformation (O-Mad2) but upon binding to Mad1, the Mad2 C-terminal tail crosses the entire surface of the beta-sheet and locks Mad1. Upon mitotic entry, the Mad1-C-Mad2 core complex is recruited to kinetochores. Because Mad2 can dimerise, O-Mad2 from the cytosol can then be recruited to kinetochore-bound Mad1-C-Mad2. C-Mad2 within the Mad1-C-Mad2 core complex acts as a prion-like template, catalysing the conversion of additional O-Mad2 proteins to the closed conformation and in doing so binding Cdc20.

Properties: The complex is asymmetric. The Mad1 chains interact via the N-terminal coiled-coil involving the N-terminal helix. Mad1 residues 527-539 are involved in a number of additional interactions with Mad2.

Gene Ontology: positive regulation of mitotic cell cycle spindle assembly checkpoint (GO:0090267); kinetochore binding (GO:0043515); mitotic spindle assembly checkpoint MAD1-MAD2 complex (GO:1990728)